MBTPS1: pathway-derived functional interactions
Reactome functional interaction network. Organism: Homo sapiens.

- MBTPS1 acts on [activation, catalysis] SREBF1.
- MBTPS1 acts on [activation] DKFZP434N1610.
- MBTPS1 acts on [catalysis] ATF6, ATF6B, CREB3, CREB3L1, CREB3L2, CREB3L3, CREB3L4, SREBF2.
- MBTPS1 acts on and is acted on by [activation, catalysis, same complex, shared input] FAM20C.
- MBTPS1 acts on and is acted on by [activation, catalysis] SCAP.
- MBTPS1 is acted on by [activation] FAM20A.
- MBTPS1 is acted on by [expression control] BRCA1.